BioModels BIOMD0000000853: Smolen2018 - Paradoxical LTP maintenance with inhibition of protein synthesis and the proteasome

Publication: PMID 30138630
Annotated as: PW:0000060, NCIT:C13314

This is a mathematical model describing the formation of long-term potentiation (LTP) at the Schaffer collateral of CA1 pyramidal cell synapse. The model consists of nine ordinary differential equations that denote synaptic states associated with different degrees of LTP, as well as the levels of regulatory proteins involved in the formation and maintenance of LTP.

Compartments: compartment (size 1) GO:1990021

Species
- PP: initial 0.01; NCIT:C17021
- NP: initial 0.01; NCIT:C17021; NCIT:C154898
- STAB: initial 0.01; PR:000009238
- UPS: initial 0.001; PW:0000144
- EP1: initial 0.18; NCIT:C13281; NCIT:C61589
- EP2: initial 0.14; NCIT:C13281; NCIT:C61589
- ED: initial 0.01; NCIT:C13281; NCIT:C61589
- LP: initial 0.01; NCIT:C13281; NCIT:C25322
- BAS: initial 0.96; NCIT:C13281; NCIT:C90067

Reactions
1. PP_Synthesis: (nothing) => PP
   rate = compartment * Function_for_PP_Synthesis(PSI, ksyn1, STIM, ksyn1bas)
2. PP_Degradation: PP => (nothing)
   rate = compartment * kdeg1 * PP
3. NP_Synthesis: (nothing) => NP
   rate = compartment * Function_for_NP_Synthesis(PSI, ksyn2, STIM, ksyn2bas)
4. NP_Degradation_UPS: NP => (nothing)
   modifier: UPS (raises the rate)
   rate = compartment * Function_for_NP_Degradation_UPS(kdeg2, UPS, NP, LAC)
5. NP_Degradation: NP => (nothing)
   rate = compartment * kdeg2bas * NP
6. STAB_Synthesis_STIM: (nothing) => STAB
   rate = compartment * Function_for_STAB_Synthesis_STIM(ksyn3, STIM)
7. STAB_Synthesis_Basal: (nothing) => STAB
   rate = compartment * Constant_flux__irreversible(ksyn3bas)
8. STAB_Degradation: STAB => (nothing)
   rate = compartment * kdeg3 * STAB
9. EP1_Synthesis_STIM_BAS: BAS => EP1
   rate = compartment * Function_for_EP1_Synthesis_STIM_BAS(kf1, STIM, BAS)
10. EP1_Synthesis_STIM_BAS_bas: BAS => EP1
   rate = compartment * Function_for_EP1_Synthesis_STIM_BAS_bas(kf1bas, STIM, BAS)
11. ED_Synthesis_EP1_UPS: EP1 => ED
   modifier: UPS (raises the rate)
   rate = compartment * Function_for_ED_Synthesis_EP1_UPS(kf2, UPS, LAC, EP1)
12. BAS_Synthesis_EP1: EP1 => BAS
   rate = compartment * kb1 * EP1
13. EP2_Synthesis_EP1: EP1 => EP2
   modifier: STAB (raises the rate)
   rate = compartment * Function_for_EP2_Synthesis_EP1(kf3, STAB, EP1)
14. ED_Synthesis_EP2: EP2 => ED
   modifier: UPS (raises the rate)
   rate = compartment * Function_for_ED_Synthesis_EP2(kf4, UPS, LAC, EP2)
15. BAS_Synthesis_EP2: EP2 => BAS
   modifier: NP (raises the rate)
   rate = compartment * Function_for_BAS_Synthesis_EP2(kb2, EP2, NP)
16. BAS_Synthesis_ED: ED => BAS
   rate = compartment * kb3 * ED
17. LP_Synthesis_ED: ED => LP
   modifier: PP (raises the rate)
   rate = compartment * Function_for_LP_Synthesis_ED(kf5, PP, ED)
18. BAS_Synthesis_LP: LP => BAS
   rate = compartment * kb4 * LP
19. UPS_Activation: (nothing) => UPS
   rate = compartment * Function_for_UPS_Activation(kact, STIM)
20. UPS_Activation_Basal: (nothing) => UPS
   rate = compartment * Constant_flux__irreversible(kactbas)
21. UPS_Deactivation: UPS => (nothing)
   rate = compartment * kdeact * UPS

Rules and equations
- kf1bas = {0 if time <= ModelValue_27; otherwise ModelValue_28}
- STIM = {1 if time <= ModelValue_27; otherwise 0}
- W = BAS + 5 * EP1 + 8 * EP2 + 4 * ED + 8 * LP

Functions
- Function_for_LP_Synthesis_ED(kf5, PP, ED) = kf5 * PP^2 * ED
- Function_for_EP2_Synthesis_EP1(kf3, STAB, EP1) = kf3 * STAB * EP1
- Function_for_EP1_Synthesis_STIM_BAS_bas(kf1bas, STIM, BAS) = kf1bas * (1 - STIM) * BAS
- Function_for_EP1_Synthesis_STIM_BAS(kf1, STIM, BAS) = kf1 * STIM * BAS
- Function_for_ED_Synthesis_EP1_UPS(kf2, UPS, LAC, EP1) = kf2 * UPS * (1 - LAC) * EP1
- Function_for_BAS_Synthesis_EP2(kb2, EP2, NP) = kb2 * EP2 * NP
- Function_for_ED_Synthesis_EP2(kf4, UPS, LAC, EP2) = kf4 * UPS * (1 - LAC) * EP2
- Constant_flux__irreversible(v) = v
- Function_for_NP_Degradation_UPS(kdeg2, UPS, NP, LAC) = kdeg2 * UPS * NP * (1 - LAC)
- Function_for_PP_Synthesis(PSI, ksyn1, STIM, ksyn1bas) = (1 - PSI) * (ksyn1 * STIM + ksyn1bas)
- Function_for_STAB_Synthesis_STIM(ksyn3, STIM) = ksyn3 * STIM
- Function_for_NP_Synthesis(PSI, ksyn2, STIM, ksyn2bas) = (1 - PSI) * (ksyn2 * STIM + ksyn2bas)
- Function_for_UPS_Activation(kact, STIM) = kact * STIM

Parameters
ksyn1 = 1; ksyn1bas = 0.0035; kdeg1 = 0.005; ksyn2 = 2; ksyn2bas = 0.0014; kdeg2 = 0.01; kdeg2bas = 0.002; ksyn3 = 1; ksyn3bas = 0.008; kdeg3 = 0.02; kact = 0.2; kactbas = 0.00214
kdeact = 0.0143; kf1 = 0.1; kf2 = 0.02; kb1 = 0.005; kf3 = 0.01; kf4 = 0.02; kb2 = 0.0007; kb3 = 0.02; kf5 = 0.0005; kb4 = 0.001; PSI = 0; LAC = 0
tstimdur = 20; kf1bas_value = 0.001; ModelValue_28 (Initial for kf1bas_value) = 0.001; ModelValue_27 (Initial for tstimdur) = 20

Initial assignments
- ModelValue_28 = kf1bas_value
- ModelValue_27 = tstimdur